Organism: Bacillus subtilis subsp. subtilis str. 168
Source: Abasy Atlas
Method: natural decomposition of the regulatory network into locally independent modules

Genes:
- garD: D-galactarate dehydratase
- gudD: glucarate dehydratase
- gudP: glucarate transporter
- ycbC: 5-dehydro-4-deoxyglucarate dehydratase
- ycbD: aldehyde dehydrogenase YcbD
- ycbG: GntR family transcriptional regulator
- ycbJ: hypothetical protein

Regulatory module: Module M74: D-glucarate catabolic process
Enriched processes: D-glucarate catabolic process (GO:0042838, q = 1.3e-04)
